MNXR157058: Exchange of ProArgAsp

Reaction: Prolyl-Arginyl-Aspartate [side 1] = Prolyl-Arginyl-Aspartate [side 2]
Mass and charge balanced. Transport between compartments.

The same reaction in each source database:
- BiGG EX_proargasp_e (Exchange of ProArgAsp): Prolyl-Arginyl-Aspartate [model boundary] = Prolyl-Arginyl-Aspartate [extracellular]
